Acetic Acid
Oncorhynchus mykiss, Comparative Toxicogenomics Database, MeSH D019342

Acetic Acid results in decreased expression of mRNA:
- ATP4A, NBC (PMID 16985189)
